Organism: Shewanella baltica (strain OS185)

Sub-pathway: L-histidine from 5-phospho-alpha-D-ribose 1-diphosphate
Step 1 of 9: ATP phosphoribosyltransferase, gene hisG (Shew185_2418), UniProt A6WP16, EC 2.4.2.17
  1-(5-phospho-beta-D-ribosyl)-ATP + diphosphate = 5-phospho-alpha-D-ribose 1-diphosphate + ATP [RHEA:18473]
  Cofactors: Mg(2+)
  Regulation: Feedback inhibited by histidine.
  Location: Cytoplasm
  Function: Catalyzes the condensation of ATP and 5-phosphoribose 1-diphosphate to form N'-(5'-phosphoribosyl)-ATP (PR-ATP). Has a crucial role in the pathway because the rate of histidine biosynthesis seems to be controlled primarily by regulation of HisG enzymatic activity.
  Evidence for the pathway: by sequence model
Step 4 of 9: 1-(5-phosphoribosyl)-5-[(5-phosphoribosylamino)methylideneamino] imidazole-4-carboxamide isomerase, gene hisA (Shew185_2423), UniProt A6WP21, EC 5.3.1.16
  1-(5-phospho-beta-D-ribosyl)-5-[(5-phospho-beta-D-ribosylamino)methylideneamino]imidazole-4-carboxamide = 5-[(5-phospho-1-deoxy-D-ribulos-1-ylimino)methylamino]-1-(5-phospho-beta-D-ribosyl)imidazole-4-carboxamide [RHEA:15469]
  Location: Cytoplasm
  Evidence for the pathway: by sequence model
Step 5 of 9: Imidazole glycerol phosphate synthase subunit HisF, gene hisF (Shew185_2424), UniProt A6WP22, EC 4.3.2.10
  5-[(5-phospho-1-deoxy-D-ribulos-1-ylimino)methylamino]-1-(5-phospho-beta-D-ribosyl)imidazole-4-carboxamide + L-glutamine = D-erythro-1-(imidazol-4-yl)glycerol 3-phosphate + 5-amino-1-(5-phospho-beta-D-ribosyl)imidazole-4-carboxamide + L-glutamate + H(+) [RHEA:24793]
  Location: Cytoplasm
  Evidence for the pathway: by sequence model

Pathway: L-histidine biosynthesis (amino-acid biosynthesis) in Shewanella baltica (strain OS185).
